sulforaphane
Cricetulus griseus, Comparative Toxicogenomics Database, MeSH C016766

Sulforaphane results in increased expression of mRNA:
- CHCR1, CHCR2 (PMID 23247010)
